Reaction: S-Adenosyl-L-methionine + 3,4-Dihydroxyphenylacetate <-> S-Adenosyl-L-homocysteine + 3-Methoxy-4-hydroxyphenylacetate (SABIO-RK)